Reaction catalysed:
- n sulfur + H2 = (n-1) sulfur + hydrogen sulfide + H(+)
Rhea reactions: n sulfur + H2 = (n-1) sulfur + hydrogen sulfide + H(+) (RHEA:35591)
Cofactors recorded on its proteins: [4Fe-4S] cluster (2), FAD (2), [2Fe-2S] cluster (2)

Swiss-Prot proteins (4 in 1 organisms):
- Pyrococcus furiosus (strain ATCC 43587 / DSM 3638 / JCM 8422 / Vc1): hydB (Q8U2E5), hydG (Q8U2E4), shyB (E7FHN9), shyC (E7FHW8)

This is EC 1.12.98.4, sulfhydrogenase.
Other names: sulfur reductase
Class: Oxidoreductases (EC 1.-.-.-) > Acting on hydrogen as donors (EC 1.12.-.-) > With other, known, acceptors (EC 1.12.98.-)
Comments:
- The enzyme from the hyperthermophilic archaeon Pyrococcus furiosus is part of two heterotetrameric complexes where the beta and gamma subunits function as sulfur reductase and the alpha and delta subunits function as hydrogenases (EC 1.12.1.3 and EC 1.12.1.4).
- Sulfur can also be used as substrate, but since it is insoluble in aqueous solution and polysulfide is generated abiotically by the reaction of hydrogen sulfide and sulfur, polysulfide is believed to be the true substrate.
- Formerly EC 1.97.1.3.
